Equation: dalpatein beta-D-apiofuranosyl-(1->6)-beta-D-glucopyranoside + H2O = dalpatein + beta-D-apiofuranosyl-(1->6)-D-glucopyranose + H(+)
Left side:
- dalpatein beta-D-apiofuranosyl-(1->6)-beta-D-glucopyranoside [dalpatein β-D-apiofuranosyl-(1→6)-β-D-glucopyranoside]: CHEBI:55467; formula C29H32O16, charge 0; SMILES COc1cc2c(=O)c(-c3cc4c(cc3OC)OCO4)coc2cc1O[C@@H]1O[C@H](CO[C@@H]2OC[C@](O)(CO)[C@H]2O)[C@@H](O)[C@H](O)[C@H]1O
- H2O [water]: CHEBI:15377; formula H2O, charge 0; SMILES O
Right side:
- dalpatein [dalpatein(1−)]: CHEBI:83856; formula C18H13O7, charge -1; SMILES COc1cc2c(=O)c(-c3cc4c(cc3OC)OCO4)coc2cc1[O-]
- beta-D-apiofuranosyl-(1->6)-D-glucopyranose [β-D-apiofuranosyl-(1→6)-D-glucopyranose]: CHEBI:55406; formula C11H20O10, charge 0; SMILES OC[C@@]1(O)CO[C@@H](OC[C@H]2OC(O)[C@H](O)[C@@H](O)[C@@H]2O)[C@@H]1O
- H(+) [hydron]: CHEBI:15378; formula H, charge 1; SMILES [H+]
Reaction SMILES (left to right): COC1=CC2=C(C=C1C1=COC3=CC(O[C@@H]4O[C@H](CO[C@@H]5OC[C@](O)(CO)[C@H]5O)[C@@H](O)[C@H](O)[C@H]4O)=C(OC)C=C3C1=O)OCO2.[H]O[H]>>COC1=CC2=C(C=C1C1=COC3=CC([O-])=C(OC)C=C3C1=O)OCO2.OC[C@@]1(O)CO[C@@H](OC[C@H]2OC(O)[C@H](O)[C@@H](O)[C@@H]2O)[C@@H]1O.[H+]
Status: approved, chemically balanced.

Literature: PMID:14976214, PMID:240725, PMID:16098548

Enzyme classification: EC 3.2.1.161, beta-apiosyl-beta-glucosidase
Cross-references: MetaCyc RXN-9163
Rhea entry RHEA:43900.
